Enzyme: Transferred to 1.4.9.1
EC 1.4.98.1
Class: Oxidoreductases > Acting on the CH-NH2 group of donors

[Comment]
Transferred entry: amine dehydrogenase. Now EC 1.4.9.1, methylamine dehydrogenase (amicyanin)

[History]
EC 1.4.98.1 created 1978 as EC 1.4.99.3, modified 1986, transferred 2011 to EC 1.4.98.1, deleted 2011
